Organism: Helicobacter pylori (strain Shi470)

Member: D-alanine--D-alanine ligase, gene ddl (HPSH_03150), UniProt B2UT94, EC 6.3.2.4
  2 D-alanine + ATP = D-alanyl-D-alanine + ADP + phosphate + H(+) [RHEA:11224]
  Cofactors: Mg(2+), Mn(2+)
  Location: Cytoplasm
  Function: Cell wall formation.
  Evidence for the pathway: by sequence model
Member: Phospho-N-acetylmuramoyl-pentapeptide-transferase, gene mraY (HPSH_04450), UniProt B2UTZ3, EC 2.7.8.13
  UDP-N-acetyl-alpha-D-muramoyl-L-alanyl-gamma-D-glutamyl-meso-2,6-diaminopimeloyl-D-alanyl-D-alanine + di-trans,octa-cis-undecaprenyl phosphate = di-trans,octa-cis-undecaprenyl diphospho-N-acetyl-alpha-D-muramoyl-L-alanyl-D-glutamyl-meso-2,6-diaminopimeloyl-D-alanyl-D-alanine + UMP [RHEA:28386]
  Cofactors: Mg(2+)
  Location: Cell inner membrane; Multi-pass membrane protein
  Evidence for the pathway: by sequence model
Member: UDP-N-acetylglucosamine 1-carboxyvinyltransferase, gene murA (HPSH_03620), UniProt B2UTH9, EC 2.5.1.7
  phosphoenolpyruvate + UDP-N-acetyl-alpha-D-glucosamine = UDP-N-acetyl-3-O-(1-carboxyvinyl)-alpha-D-glucosamine + phosphate [RHEA:18681]
  Location: Cytoplasm
  Function: Cell wall formation. Adds enolpyruvyl to UDP-N-acetylglucosamine.
  Evidence for the pathway: by sequence model
Member: UDP-N-acetylmuramate--L-alanine ligase, gene murC (HPSH_03745), UniProt B2UTK2, EC 6.3.2.8
  UDP-N-acetyl-alpha-D-muramate + L-alanine + ATP = UDP-N-acetyl-alpha-D-muramoyl-L-alanine + ADP + phosphate + H(+) [RHEA:23372]
  Location: Cytoplasm
  Function: Cell wall formation.
  Evidence for the pathway: by sequence model
Member: UDP-N-acetylglucosamine--N-acetylmuramyl-(pentapeptide) pyrophosphoryl-undecaprenol N-acetylglucosamine transferase, gene murG (HPSH_05960), UniProt B2UUR4, EC 2.4.1.227
  di-trans,octa-cis-undecaprenyl diphospho-N-acetyl-alpha-D-muramoyl-L-alanyl-D-glutamyl-meso-2,6-diaminopimeloyl-D-alanyl-D-alanine + UDP-N-acetyl-alpha-D-glucosamine = di-trans,octa-cis-undecaprenyl diphospho-[N-acetyl-alpha-D-glucosaminyl-(1->4)]-N-acetyl-alpha-D-muramoyl-L-alanyl-D-glutamyl-meso-2,6-diaminopimeloyl-D-alanyl-D-alanine + UDP + H(+) [RHEA:31227]
  Location: Cell inner membrane; Peripheral membrane protein; Cytoplasmic side
  Evidence for the pathway: by sequence model
Member: Glutamate racemase, gene murI (HPSH_04140), UniProt B2UTT1, EC 5.1.1.3
  L-glutamate = D-glutamate [RHEA:12813]
  Function: Provides the (R)-glutamate required for cell wall biosynthesis.
  Evidence for the pathway: by sequence model

Pathway: peptidoglycan biosynthesis (cell wall biogenesis) in Helicobacter pylori (strain Shi470).
